L-leucine biosynthesis in Methanothermobacter thermautotrophicus (strain ATCC 29096 / DSM 1053 / JCM 10044 / NBRC 100330 / Delta H) (Methanobacterium thermoautotrophicum)

Class: Amino-acid biosynthesis

Sub-pathway: L-leucine from 3-methyl-2-oxobutanoate
Step 1 of 4: Probable 2-isopropylmalate synthase, gene leuA (MTH_1481), UniProt O27525, EC 2.3.3.13
  3-methyl-2-oxobutanoate + acetyl-CoA + H2O = (2S)-2-isopropylmalate + CoA + H(+) [RHEA:21524]
  Cofactors: a divalent metal cation
  Function: Catalyzes the condensation of the acetyl group of acetyl-CoA with 3-methyl-2-oxobutanoate (2-oxoisovalerate) to form 3-carboxy-3-hydroxy-4-methylpentanoate (2-isopropylmalate).
Step 2 of 4: Probable 3-isopropylmalate dehydratase large subunit, gene leuC (MTH_1386), UniProt O27439, EC 4.2.1.33
  (2R,3S)-3-isopropylmalate = (2S)-2-isopropylmalate [RHEA:32287]
  Cofactors: [4Fe-4S] cluster
  Function: Catalyzes the isomerization between 2-isopropylmalate and 3-isopropylmalate, via the formation of 2-isopropylmaleate.
  Evidence for the pathway: by sequence model
Step 2 of 4: 3-isopropylmalate dehydratase small subunit, gene leuD (MTH_1387), UniProt O27440, EC 4.2.1.33
  (2R,3S)-3-isopropylmalate = (2S)-2-isopropylmalate [RHEA:32287]
  Function: Catalyzes the isomerization between 2-isopropylmalate and 3-isopropylmalate, via the formation of 2-isopropylmaleate.
Step 3 of 4: 3-isopropylmalate dehydrogenase, gene leuB (MTH_1388), UniProt O27441, EC 1.1.1.85
  (2R,3S)-3-isopropylmalate + NAD(+) = 4-methyl-2-oxopentanoate + CO2 + NADH [RHEA:32271]
  Cofactors: Mg(2+), Mn(2+)
  Location: Cytoplasm
  Function: Catalyzes the oxidation of 3-carboxy-2-hydroxy-4-methylpentanoate (3-isopropylmalate) to 3-carboxy-4-methyl-2-oxopentanoate. The product decarboxylates to 4-methyl-2 oxopentanoate (By similarity).
Step 4 of 4: Putative branched-chain-amino-acid aminotransferase, gene ilvE (MTH_1430), UniProt O27481, EC 2.6.1.42
  L-leucine + 2-oxoglutarate = 4-methyl-2-oxopentanoate + L-glutamate [RHEA:18321]
  L-isoleucine + 2-oxoglutarate = (S)-3-methyl-2-oxopentanoate + L-glutamate [RHEA:24801]
  L-valine + 2-oxoglutarate = 3-methyl-2-oxobutanoate + L-glutamate [RHEA:24813]
  Cofactors: pyridoxal 5'-phosphate
  Function: Acts on leucine, isoleucine and valine.
